Ubiquitin E3 ligase (DDB1, DDB2, CUL4A, CUL4B, RBX1)
Homo sapiens, CORUM

Ubiquitin E3 ligases covalently attach ubiquitin to a lysine residue on a target protein. Polyubiquitination marks proteins for degradation by the proteasome. The CUL4-DDB-ROC1 complex is a ubiquitin E3 ligase for histones H3 and H4. CUL4-DDB-ROC1-mediated H3 and H4 ubiquitylation was shown to facilitate cellular response to UV damage by affecting nucleosome stability.

Functions: nucleosome; ubiquitin-dependent protein catabolic process; DNA damage response; response to radiation; protein ubiquitination
Purification: molecular sieving; ion exchange chromatography
Reference: PMID 16678110

Subunits (5):
- CUL4B (cullin 4B): Cullin-4B
- RBX1 (ring-box 1): E3 ubiquitin-protein ligase RBX1
- DDB1 (damage specific DNA binding protein 1): DNA damage-binding protein 1
- DDB2 (damage specific DNA binding protein 2): DNA damage-binding protein 2
- CUL4A (cullin 4A): Cullin-4A
